TRNA modification in Salmonella paratyphi A (strain ATCC 9150 / SARB42)

Class: tRNA modification

Member: tRNA-cytidine(32) 2-sulfurtransferase, gene ttcA (SPA1231), UniProt Q5PHS1, EC 2.8.1.-
  cytidine(32) in tRNA + S-sulfanyl-L-cysteinyl-[cysteine desulfurase] + AH2 + ATP => 2-thiocytidine(32) in tRNA + L-cysteinyl-[cysteine desulfurase] + A + AMP + diphosphate + H(+) [RHEA:57048]
  Cofactors: Mg(2+), [4Fe-4S] cluster
  Location: Cytoplasm
  Evidence for the pathway: by sequence model
Member: Sulfur carrier protein TusA, gene tusA (SPA3429), UniProt Q5PJN7
  Location: Cytoplasm
  Function: Sulfur carrier protein involved in sulfur trafficking in the cell. Part of a sulfur-relay system required for 2-thiolation during synthesis of 2-thiouridine of the modified wobble base 5-methylaminomethyl-2-thiouridine (mnm(5)s(2)U) in tRNA. Interacts with IscS and stimulates its cysteine desulfurase activity. Accepts an activated sulfur from IscS, which is then transferred to TusD, and thus determines the direction of sulfur flow from IscS to 2-thiouridine formation. Also appears to be involved in sulfur transfer for the biosynthesis of molybdopterin.
  Evidence for the pathway: by sequence model
